EC 3.1.2.1: acetyl-CoA hydrolase

Other names: acetyl-CoA acylase; acetyl-CoA deacylase
Class: Hydrolases (EC 3.-.-.-) > Acting on ester bonds (EC 3.1.-.-) > Thiolester hydrolases (EC 3.1.2.-)
Reaction catalysed:
- acetyl-CoA + H2O = acetate + CoA + H(+)
Rhea reactions: acetyl-CoA + H2O = acetate + CoA + H(+) (RHEA:20289)
Pathways recorded on its proteins:
- Lipid metabolism; fatty acid metabolism (5)
- Lipid metabolism; fatty acid beta-oxidation (5)

Swiss-Prot proteins (31 in 22 organisms):
- Bos taurus (Bovine): ACAA2 (Q3T0R7)
- Candida albicans (strain SC5314 / ATCC MYA-2876) (Yeast): ACH1 (P83773)
- Candida glabrata (strain ATCC 2001 / BCRC 20586 / JCM 3761 / NBRC 0622 / NRRL Y-65 / CBS 138) (Yeast) (Nakaseomyces glabratus): ACH1 (Q6FPF3)
- Debaryomyces hansenii (strain ATCC 36239 / CBS 767 / BCRC 21394 / JCM 1990 / NBRC 0083 / IGC 2968) (Yeast) (Torulaspora hansenii): ACH1 (Q6BKW1)
- Dictyostelium discoideum (Social amoeba): ach1 (Q54K91)
- Eremothecium cymbalariae (strain CBS 270.75 / DBVPG 7215 / KCTC 17166 / NRRL Y-17582) (Yeast): EAT1 (G8JVR4)
- Eremothecium gossypii (strain ATCC 10895 / CBS 109.51 / FGSC 9923 / NRRL Y-1056) (Yeast) (Ashbya gossypii): ACH1 (Q754Q2)
- Hanseniaspora uvarum (Yeast) (Kloeckera apiculata): EAT1 (A0A1E5RUL9), EAT2 (A0A1E5RIW9)
- Homo sapiens (Human): ACOT12 (Q8WYK0), ACOT8 (O14734), ACAA2 (P42765)
- Kluyveromyces lactis (strain ATCC 8585 / CBS 2359 / DSM 70799 / NBRC 1267 / NRRL Y-1140 / WM37) (Yeast) (Candida sphaerica): ACH1 (Q6CNR2), EAT1 (Q6CLY8)
- Kluyveromyces marxianus (strain DMKU3-1042 / BCC 29191 / NBRC 104275) (Yeast) (Candida kefyr): EAT1 (W0T4A7)
- Mus musculus (Mouse): Acot12 (Q9DBK0), Acot8 (P58137), Acaa2 (Q8BWT1)
- Neurospora crassa (strain ATCC 24698 / 74-OR23-1A / CBS 708.71 / DSM 1257 / FGSC 987): acu-8 (P15937)
- Petasospora fabianii (Yeast) (Hansenula fabianii): EAT1 (A0A061B0Q2)
- Pongo abelii (Sumatran orangutan) (Pongo pygmaeus abelii): ACAA2 (Q5RES5)
- Rattus norvegicus (Rat): Acot12 (Q99NB7), Acot8 (Q8VHK0), Acaa2 (P13437)
- Saccharomyces cerevisiae (strain ATCC 204508 / S288c) (Baker's yeast): ACH1 (P32316), EAT1 (P53208)
- Schizosaccharomyces pombe (strain 972 / ATCC 24843) (Fission yeast): ach1 (Q9UUJ9)
- Wickerhamomyces anomalus (Yeast) (Hansenula anomala): EAT1 (A0A1E3P8S6)
- Wickerhamomyces ciferrii (Yeast) (Pichia ciferrii): EAT1 (K0KPV8)
- Williopsis jadinii (Torula yeast) (Cyberlindnera jadinii): EAT1 (A0A1E4S2P1)
- Yarrowia lipolytica (strain CLIB 122 / E 150) (Yeast) (Candida lipolytica): ACH1 (Q6C3Z9)
